Pathway figure: Enhancement of SUMOylation in glioblastoma contributes to alterations in multiple cellular processes leading to an increased malignant phenotype
Paper: SUMOylation in Glioblastoma: A Novel Therapeutic Target. Brandon M. Fox, et al. Int J Mol Sci. 2019 Apr;20(8):1853. PMC6514907, F1
Candidate Homo sapiens genes, from OCR of the figure and alias matching: SAE1, SENP1, PIAS1, PIAS3, CDK6, SUMO1

Caption: Enhancement of SUMOylation in glioblastoma contributes to alterations in multiple cellular processes leading to an increased malignant phenotype. Glioblastoma displays an increase in E1 (SAE1), E2 (Ubc9), and E3 (PIAS1 and PIAS3) enzymes leading to global enhancement of SUMOylation and a resultant increase in the SUMOylation level of target proteins. Further, increased expression of SUMO-specific protease (SENP1) has been reported in glioblastoma. Presently, studies have implicated CDK6 and HIF-1α as important loci downstream of these effects that together contribute to cell cycle dysregulation, epithelial-mesenchymal transition, and heightened glycolytic metabolism. DNA double-strand break repair has additionally been associated with perturbations in SUMOylation. Together, these altered cellular processes give rise to an enhanced malignant phenotype in glioblastoma including uncontrolled growth, increased invasion and aggressiveness, a malignant bioenergetics profile with Warburg effect, and resistance to ionizing radiation. Targeting SUMOylation may represent a therapeutic approach to reverse the pathologic consequences of enhanced SUMOylation in glioblastoma. Available therapeutic agents known to inhibit SUMOylation are identified along with their targets in the SUMOylation pathway.
